BRIP1 (BRCA1 interacting DNA helicase 1)
Homo sapiens, PhosphoSitePlus regulatory sites

Protein type: EC 3.6.4.13; Helicase; Oncoprotein
UniProt: Q9BX63

Modified sites with a known effect (3):
- S990 phosphorylation: IVISRSTsPTFNKQT | function: acetylation; molecular association, regulation; intracellular localization | process: cell cycle regulation; DNA repair, induced | protein binding: CtIP (induced); BRCA1 (effect not reported); BRCA1 (induced) | PMID 14576433; 15125843; 20173781; 22792074; 32251466
- T1133 phosphorylation: EDESIYFtPELYDPE | function: molecular association, regulation | process: cell cycle regulation | protein binding: TOPBP1 (induced) | PMID 20159562
- K1249 acetylation: KGMFPGFk_______ | process: DNA repair, induced | note: FANCJ K1249R or BRIP1 K1249Q promotes pol H- or Rad54-dependent repair, respectively;  promotes resection-associated events;  promote an RPA response | PMID 22792074
